Organism: Escherichia coli K-12 MG1655
EC: 2.6.1.85
General function: Involved in metabolic process
Specific function: Catalyzes the biosynthesis of 4-amino-4-deoxychorismate (ADC) from chorismate and glutamine

## Reactions
Chorismate + L-Glutamine => L-Glutamic acid + 4-amino-4-deoxychorismate + L-Glutamate + 4-Amino-4-deoxychorismate

## Metabolites
4-Amino-4-deoxychorismate; Chorismate; L-Glutamate; L-Glutamine

## Gene Ontology
Function: anthranilate synthase activity; carbon-carbon lyase activity; catalytic activity; lyase activity; oxo-acid-lyase activity
Process: biosynthetic process; cellular amino acid and derivative metabolic process; cellular amino acid metabolic process; cellular metabolic process; glutamine family amino acid metabolic process; glutamine metabolic process; metabolic process

## References
PMID 9278503, PMID 16738553, PMID 6350604, PMID 2546924, PMID 8096767, PMID 2403545

Protein: Para-aminobenzoate synthase glutamine amidotransferase component II (pabA, b3360, UniProt P00903); also called ADC synthase